tnfrsf1a (ZFIN:ZDB-GENE-040426-2252)
GO-CAM causal activity model. Organism: Danio rerio.

Annotated activities:
- tnfrsf1a acts causally upstream of or within neutrophil chemotaxis [PMID 27806130]
- tnfrsf1a acts causally upstream of or within regulation of granuloma formation [PMID 27806130]
- tnfrsf1a acts causally upstream of or within fin regeneration [PMID 28796253]
- tnfrsf1a acts causally upstream of or within defense response to bacterium [PMID 18691913]
- tnfrsf1a acts causally upstream of or within innate immune response [PMID 18691913]
- tnfrsf1a acts causally upstream of or within response to bacterium [PMID 27806130]
- tnfrsf1a acts causally upstream of or within response to virus [PMID 27351838]